Aspartate aminotransferase, cytoplasmic (gene GOT1, UniProt P33097, BMDBP00567)

Organism: Bos taurus
Type: enzyme
EC: 2.6.1.1, 2.6.1.3
General function: Amino acid transport and metabolism
Specific function: Biosynthesis of L-glutamate from L-aspartate or L-cysteine. Important regulator of levels of glutamate, the major excitatory neurotransmitter of the vertebrate central nervous system. Acts as a scavenger of glutamate in brain neuroprotection. The aspartate aminotransferase activity is involved in hepatic glucose synthesis during development and in adipocyte glyceroneogenesis. Using L-cysteine as substrate, regulates levels of mercaptopyruvate, an important source of hydrogen sulfide. Mercaptopyruvate is converted into H(2)S via the action of 3-mercaptopyruvate sulfurtransferase (3MST). Hydrogen sulfide is an important synaptic modulator and neuroprotectant in the brain (By similarity).

Reactions
3-Sulfinoalanine + Oxoglutaric acid => 3-Sulfinylpyruvic acid + L-Glutamic acid
L-Cysteine + Oxoglutaric acid <=> 3-Mercaptopyruvic acid + L-Glutamic acid
L-Phenylalanine + Oxoglutaric acid <=> Phenylpyruvic acid + L-Glutamic acid
Oxoglutaric acid + L-Aspartic acid => Oxalacetic acid + L-Glutamic acid

Associated metabolites
L-Glutamic acid; L-Aspartic acid; Oxoglutaric acid; Oxalacetic acid; Pyridoxal 5'-phosphate